Possible Homo sapiens genes, matched automatically to the figure's text: NF1, GRB2, MTOR

Caption: Nf1 is a GAP-like protein located in cytoplasm and negatively regulates the activation of the RAS signaling pathway by converting RAS-GTP to RAS-GDP. The RAS-GTP activates both PI-3-K and classical MAPK pathways, resulting in the regulation of several cellular functions, such as angiogenesis, cell growth, proliferation and migration. Inhibition of Nf induces RAS activity and the signaling cascade of the MEK/ERK and Akt/mTOR pathway. Nf is also a key regulator of bone development and repair. Inhibition of Nf and the induction of RAS signaling pathway augments the expression of osteoclastic cell lines (red arrows) and declines the osteogenic differentiation (green arrows), resulting in skeletal defects. Akt, Protein kinase B; ERK, extracellular signal-regulated kinase; GDP, guanidine diphosphate; GRB2, growth factor receptor-bound protein 2; GTP, guanidine triphosphate; MAPK, mitogen-activated protein kinase; MEK, MAPK/extracellular-signal-regulated kinase; mTOR, Mechanistic Target of Rapamycin Kinase; NF1, Neurofibromatosis type 1; Raf, serine/threonine-protein kinase; SOS, son of sevenless.
Paper: Current Aspects on the Pathophysiology of Bone Metabolic Defects during Progression of Scoliosis in Neurofibromatosis Type 1. Angelos Kaspiris, et al. J Clin Med. 2022 Jan;11(2):444. PMC8781800, F2
Pathway figure: Current Aspects on the Pathophysiology of Bone Metabolic Defects during Progression of Scoliosis in Neurofibromatosis Type 1
